Kinetic measurements of one enzymatic reaction
Homo sapiens: NAD+ nucleosidase (EC 3.2.2.5), CD38 (P28907). Source: Identification of the enzymatic active site of CD38 by site-directed mutagenesis (PMID 10781610).
  forward direction
  values for mutant CD38 W125F, pH 7.8, 22.0 °C: Km(Nicotinamide guanine dinucleotide) 5e-06 M
  values for mutant CD38 W125Y, pH 7.8, 22.0 °C: Km(Nicotinamide guanine dinucleotide) 2e-06 M
Homo sapiens: NAD+ nucleosidase (EC 3.2.2.5), CD38 (P28907). Source: A Single Residue at the Active Site of CD38 Determines Its NAD Cyclizing and Hydrolyzing Activities (PMID 11278881).
  forward direction; recombinant; pH 7.8, 21 °C; Km(Nicotinamide guanine dinucleotide) 4e-06 M, Vmax/Km(Nicotinamide guanine dinucleotide) 111.7 l g^-1 s^-1, concentration(Nicotinamide guanine dinucleotide) 1e-05 to 0.00016 M, concentration(unknown compound) 0.0001 to 0.001 mg/ml, Vmax 0.0004467 ± 2.167e-05 mol s^-1 g^-1
  forward direction
Rattus norvegicus: NAD+ nucleosidase (EC 3.2.2.5).
  forward direction; rate law Michaelis-Menten; pH 7.2, 37 °C; Km(Nicotinamide guanine dinucleotide) 3.3e-05 M, Vmax 8.667e-09 mol s^-1 g^-1, concentration(Nicotinamide guanine dinucleotide) 0.01 to 0.4 M
  forward direction; rate law Michaelis-Menten; pH 7.2, 37 °C; Km(Nicotinamide guanine dinucleotide) 3e-05 M, Vmax 2.933e-08 mol s^-1 g^-1, concentration(Nicotinamide guanine dinucleotide) 0.01 to 0.4 M

Reaction: Nicotinamide guanine dinucleotide <-> Nicotinamide + Cyclic GDP-ribose (SABIO-RK)
MetaNetX Reaction: MNXR133359